Possible Homo sapiens genes, matched automatically to the figure's text: SLC6A3, COCH

Caption: The pathway for vindoline biosynthesis. SS, Strictosidine synthase; TDC, tryptophan decarboxylase.
Paper: Developmental and Light Regulation of Desacetoxyvindoline  4-Hydroxylase in Catharanthus roseus (L.) G.  Don.  . Felipe A. Vazquez-Flota, et al. Plant Physiol. 1998 Aug;117(4):1351-1361. PMC34899, Figure 1
Pathway figure: The pathway for vindoline biosynthesis
